TLX1 (T cell leukemia homeobox 1)
Homo sapiens, CollecTRI

Content: signed transcription factor to target gene interactions collected from curated and text-mined resources

Activated targets (4):
- GDNF (glial cell derived neurotrophic factor): GEREDB; PMID 17785448
- MYC (MYC proto-oncogene, bHLH transcription factor): TRRUST; PMID 20618946
- NR4A3 (nuclear receptor subfamily 4 group A member 3): TRRUST; PMID 15384172
- TLX1 (T cell leukemia homeobox 1): ExTRI, Pavlidis2021; PMID 15944191, 19862821, 9778044

Repressed targets (3):
- ALDH1A1 (aldehyde dehydrogenase 1 family member A1): ExTRI, GEREDB, NTNU curated, TRRUST; PMID 12586625, 16357834, 18073142, 18082256, 9819390
- CHEK1 (checkpoint kinase 1): GEREDB; PMID 20972433
- MEIS1 (Meis homeobox 1): ExTRI, NTNU curated; PMID 24548444

Targets with no sign in the literature, counted as activated by default (3):
- FHL1 (four and a half LIM domains 1): ExTRI, NTNU curated, TRRUST; PMID 18073142
- CD44 (CD44 molecule (IN blood group)): ExTRI; PMID 23628015, 24548444
- WT1 (WT1 transcription factor): ExTRI; PMID 10822272
